A schematic model shows how CRABP2 regulates Lats1 to affect EMT, metastasis and invasion in ER+ and ER− breast cancer
CRABP2 regulates invasion and metastasis of breast cancer through hippo pathway dependent on ER status. Xuefei Feng, et al. J Exp Clin Cancer Res. 2019;38:361. PMC6697986, F8

A schematic model shows how CRABP2 regulates Lats1 to affect EMT, metastasis and invasion in ER+ and ER− breast cancer. In ER+ mammary cancer cells, the interaction of CRABP2 and Lats1 suppresses the ubiquitination of Lats1 to activate Hippo pathway to inhibit the invasion and metastasis of ER+ mammary cancer. However, in ER− mammary cancer cells, the interaction of CRABP2 and Lats1 promotes the ubiquitination of Lats1 to inactivate Hippo pathway to promote the invasion and metastasis of ER− mammary cancer

Text mining of the figure suggests these Homo sapiens genes: YY1AP1, LATS1, CRABP2
